Drug: Diphenidol hydrochloride (USAN)
KEGG drug D01318
Also called: Difenidol hydrochloride (JP18); Cephadol (TN); Vontrol (TN)

Properties
- Formula: C21H27NO. HCl
- Exact mass: 345.1859
- Mol weight: 345.90

Efficacy
- Anti-emetic, Antivertigo

Pathways of the targets
- Neuroactive ligand-receptor interaction (hsa04080)
- Cholinergic synapse (hsa04725)

Classification
- Therapeutic category of drugs in Japan > 1  Agents affecting nervous system and sensory organs > 13  Agents affecting sensory organs > 133  Vertigo agents > 1339  Others
- Classification of Japanese OTC drugs > Agents for nervous and sensory systems > 06 Antivertigo drugs (incl. motion/morning sickness remedies)
- Risk category of Japanese OTC drugs > Second-class OTC drugs > Inorganic and organic chemicals > Diphenidol
- Target-based classification of drugs > G Protein-coupled receptors > Rhodopsin family > Acetylcholine (muscarinic) > CHRM
- Drugs listed in the Japanese Pharmacopoeia > Chemicals

Comment
- Therapeutic category: 1339
- Chemical structure group: DG02880
- Product (DG02880): D01318<JP>

Cross-references
- CAS: 3254-89-5
- PubChem: 7848381
- LigandBox: D01318
- NIKKAJI: J257.268K
